TLK1: innate immunity interactions
Curated in InnateDB. Organism: Homo sapiens.

- TLK1 interacts with POLR2F (transcriptional regulation; TLK1 dna). chromatin immunoprecipitation assay, lymphocyte, Burkitt lymphoma cell line, PMID 23994473